Regulator: YY1 (YY1 transcription factor) (part 1 of 2)
Species: Homo sapiens
Database: CollecTRI2
Regulator class: DNA-binding transcription factor
Content: signed links from curated resources and from text mining of abstracts (ExTRI2); counts in brackets are statements of an increase or a decrease

Activated targets (331):
- XIST: ExTRI2 (8 up, 0 down); PMID 25209548, 38148658, 3600820, 25200388, 34060915, 17218270, 29773953, 16760423 and 1 more
- FOXM1: ExTRI2; PMID 35390165
- ERBB2: ExTRI2, TRRUST, TFactS, GEREDB, NTNU Curated, DoRothEA_A (21 up, 0 down); PMID 19435870, 15870067, 18218085, 20025767, 36413144
- ATXN10: DoRothEA_A; PMID 22951020
- DONSON: NTNU Curated (1 up, 1 down); PMID 19969319
- HSD3B2: ExTRI2, HTRI, TRRUST, SIGNOR, NTNU Curated, DoRothEA_A (9 up, 0 down); PMID 15291746
- RPL11: ExTRI2; PMID 18389627
- BRCA1: ExTRI2, TRRUST, NTNU Curated (6 up, 1 down); PMID 21666725, 34514747, 29322514
- ACTR5: DoRothEA_A; PMID 22951020
- BDNF: ExTRI2; PMID 34561612
- DNAJB4 (DnaJ heat shock protein family (Hsp40) member B4): ExTRI2, TRRUST, TFactS, NTNU Curated, DoRothEA_A (19 up, 0 down); PMID 15782117, 21345358, 17510411
- UTRN: ExTRI2; PMID 17612630
- PEMT: TFactS; PMID 20150657
- CLDN6: ExTRI2; PMID 37762277
- SQSTM1: ExTRI2 (4 up, 0 down); PMID 24991827
- MIR31HG: ExTRI2; PMID 34485123
- SRSF1 (serine and arginine rich splicing factor 1): ExTRI2; PMID 36593359
- UBC: ExTRI2, NTNU Curated, Pavlidis2021 (5 up, 0 down); PMID 23776572
- RNF26: DoRothEA_A; PMID 22951020
- UBE2L3: ExTRI2 (2 up, 0 down); PMID 34279042
- USP8: ExTRI2 (2 up, 0 down); PMID 37293711
- MYRF: ExTRI2 (2 up, 0 down); PMID 35659199
- DLD (dihydrolipoamide dehydrogenase): ExTRI2; PMID 36484005
- LGR5 (leucine rich repeat containing G protein-coupled receptor 5): ExTRI2; PMID 24821761
- DLG1: DoRothEA_A; PMID 22951020
- LINC01134: ExTRI2 (2 up, 0 down); PMID 32272940
- MIR125A: ExTRI2; PMID 26759236
- DLEU1: ExTRI2 (2 up, 0 down); PMID 35864972
- NF1: ExTRI2, TRRUST (2 up, 0 down); PMID 15763658, 8932392
- SOX4: ExTRI2; PMID 28724437, 25970172
- BLACAT1: ExTRI2; PMID 35435118
- MIR29A: ExTRI2 (2 up, 0 down); PMID 28593745
- PTGS2: NTNU Curated, Pavlidis2021 (4 up, 0 down); PMID 17220375
- PLAUR: ExTRI2; PMID 37552345
- SLC46A1: ExTRI2, TFactS (2 up, 0 down); PMID 19643086
- MIR140: ExTRI2; PMID 31471584
- MSH2: ExTRI2; PMID 34157484
- TEAD2: ExTRI2; PMID 35864972
- ESR2: ExTRI2 (2 up, 0 down); PMID 23711151
- CDKN1A: ExTRI2, GEREDB, NTNU Curated (5 up, 7 down); PMID 17556661, 31035388, 23919806, 30755813, 29932276, 12808092
- HAMP: ExTRI2 (2 up, 0 down); PMID 25839654
- NR4A1: ExTRI2 (4 up, 0 down); PMID 37922205
- ADRM1: ExTRI2; PMID 32278016
- CARM1 (coactivator associated arginine methyltransferase 1): ExTRI2 (3 up, 0 down); PMID 31217904, 38077061, 37961392
- PIWIL4: ExTRI2; PMID 36537719
- CD24: ExTRI2 (2 up, 0 down); PMID 27312530
- TFRC: ExTRI2, TRRUST, GEREDB, NTNU Curated (2 up, 0 down); PMID 19437620, 17125792
- YOD1: ExTRI2; PMID 37078241
- KLF4: ExTRI2; PMID 33410342, 31040909, 33194748
- ACP5: ExTRI2, NTNU Curated (4 up, 0 down); PMID 15563837
- COX7C: ExTRI2, TRRUST, SIGNOR, NTNU Curated (4 up, 0 down); PMID 9092564, 20805357
- CTCF: TRRUST, GEREDB, NTNU Curated, DoRothEA_A (3 up, 0 down); PMID 9756895
- GRP: ExTRI2; PMID 8972185
- AKT1: ExTRI2 (7 up, 0 down); PMID 27259051, 20660740, 26762111, 30887707, 29970878
- PARP1: ExTRI2, TRRUST, NTNU Curated (4 up, 1 down); PMID 9367892, 22937159, 9928945, 11394900
- DBH (dopamine beta-hydroxylase): ExTRI2, TRRUST, TFactS, GEREDB (4 up, 0 down); PMID 8753872, 9705334
- BMP7: ExTRI2; PMID 31495264
- HOXB7: ExTRI2, TRRUST; PMID 12697323
- CCND1: ExTRI2 (2 up, 1 down); PMID 37928273, 31705051, 27910161
- BAX (BCL2 associated X, apoptosis regulator): ExTRI2 (4 up, 0 down); PMID 27074573, 29322514
- ZNF175: TRRUST, TFactS, GEREDB, NTNU Curated, DoRothEA_A (4 up, 1 down); PMID 19034670
- TNF: ExTRI2, CytReg (2 up, 1 down); PMID 18328809, 31084931, 29545108
- ABCB1: ExTRI2 (2 up, 1 down); PMID 29616858, 37828612
- NETO2: ExTRI2; PMID 35229031
- RHOA: ExTRI2; PMID 33504766
- GRIA1: ExTRI2; PMID 31629407
- HSPA4: ExTRI2, NTNU Curated (2 up, 0 down); PMID 8972185
- ADA (adenosine deaminase): TFactS, DoRothEA_A; PMID 15677472
- FGD6: ExTRI2; PMID 35082383
- MSH3 (mutS homolog 3): ExTRI2; PMID 34157484
- LUZP1: ExTRI2; PMID 35986280
- EP300: DoRothEA_A; PMID 22951020
- FAIM (Fas apoptotic inhibitory molecule): ExTRI2; PMID 33675514
- E2F1: ExTRI2; PMID 31911854
- HOTAIR: ExTRI2 (2 up, 0 down); PMID 28750739
- RCN2: ExTRI2 (3 up, 0 down); PMID 34094681, 36952101
- CXCL12: CytReg, NTNU Curated (5 up, 0 down); PMID 23555743
- ZHX1: ExTRI2, TFactS, GEREDB, NTNU Curated (4 up, 0 down); PMID 12527199
- SLC23A2 (solute carrier family 23 member 2): ExTRI2, Pavlidis2021 (5 up, 0 down); PMID 21335086, 22532872, 36096242
- MRPL46 (mitochondrial ribosomal protein L46): DoRothEA_A; PMID 22951020
- LINC00858: ExTRI2; PMID 36528654
- COX5B (cytochrome c oxidase subunit 5B): ExTRI2, NTNU Curated (3 up, 1 down); PMID 8382696, 9752724, 11118624
- LEFTY2: ExTRI2 (2 up, 0 down); PMID 22669107
- HOXB4 (homeobox B4): ExTRI2, NTNU Curated (2 up, 0 down); PMID 12135926
- GNAI1: ExTRI2; PMID 24418559
- PFKFB3: ExTRI2 (2 up, 0 down); PMID 31278927
- IL4: ExTRI2, TRRUST, CytReg, NTNU Curated (14 up, 0 down); PMID 11687571, 21989417, 26345265, 18285333, 18423564
- TCOF1: ExTRI2; PMID 16102917
- CDK5: ExTRI2; PMID 23042366
- MIR193A: ExTRI2; PMID 32316697
- LINC00472: ExTRI2 (3 up, 0 down); PMID 35112970
- PLK1: ExTRI2 (2 up, 0 down); PMID 37879213
- CD44 (CD44 molecule (IN blood group)): ExTRI2; PMID 24970812
- TUG1: ExTRI2 (2 up, 0 down); PMID 37078241
- CCND2: ExTRI2; PMID 31705051
- HSP90AA1: ExTRI2; PMID 37596322
- MYOG: ExTRI2; PMID 31807532
- OPRM1: ExTRI2, HTRI, TRRUST, TFactS, NTNU Curated, DoRothEA_A (7 up, 0 down); PMID 17990281, 19765550, 19164126
- RAB3GAP1: DoRothEA_A; PMID 22951020
- FCER1A: ExTRI2, TRRUST, SIGNOR (4 up, 0 down); PMID 11971001, 33443066, 19685047, 23534406
- UBE2D4: ExTRI2; PMID 26912277
- CCDC43: ExTRI2, DoRothEA_A (2 up, 0 down); PMID 22951020, 32278016
- METTL3: ExTRI2 (3 up, 0 down); PMID 36424383, 36575317
- PTTG1: Pavlidis2021 (0 up, 2 down); PMID 22209758
- ING5: ExTRI2 (3 up, 0 down); PMID 36425530, 35747809
- IL5: ExTRI2, TRRUST, TFactS, CytReg, NTNU Curated, DoRothEA_A (4 up, 7 down); PMID 10518827, 17270283, 16922677, 10359895
- COQ9: DoRothEA_A; PMID 22951020
- PRMT5: ExTRI2; PMID 7812261
- APBB1: NTNU Curated; PMID 9359867
- EGFR (epidermal growth factor receptor): ExTRI2, TRRUST, GEREDB, NTNU Curated, DoRothEA_A (18 up, 0 down); PMID 22580610, 18391986, 35999564, 35559420, 36874012
- NR3C1 (nuclear receptor subfamily 3 group C member 1): ExTRI2, TRRUST, TFactS, NTNU Curated, Pavlidis2021, DoRothEA_A (6 up, 0 down); PMID 10030686, 12039077, 23193188, 25793778
- NLRP3: ExTRI2; PMID 37336688
- KIF14: ExTRI2, Pavlidis2021 (2 up, 0 down); PMID 24626475
- FDX1: ExTRI2; PMID 36484005
- MYC: ExTRI2, TRRUST, TFactS, SIGNOR, NTNU Curated, DoRothEA_A (18 up, 19 down); PMID 18490439, 19279113, 10528225, 17434929, 9797456, 8266081, 10713181, 16314465 and 14 more
- YY1AP1: ExTRI2; PMID 21332389, 14744866
- ITGA2: ExTRI2; PMID 32557953
- HSD3B1: ExTRI2, HTRI (2 up, 0 down); PMID 15291746
- NPPB: ExTRI2, GEREDB, NTNU Curated (8 up, 0 down); PMID 19139378, 11279028, 26704971
- GABPA: ExTRI2; PMID 11167019, 16309857
- KTN1: ExTRI2 (4 up, 0 down); PMID 35811688
- GDAP1: ExTRI2, TRRUST, SIGNOR, NTNU Curated (8 up, 0 down); PMID 19720140
- SURF2: ExTRI2, TRRUST, GEREDB, NTNU Curated (5 up, 0 down); PMID 10858544, 7607503, 8034020, 7731802, 9278494
- CDKN2C: ExTRI2, NTNU Curated; PMID 22504641
- NARS1: DoRothEA_A; PMID 22951020
- COL18A1 (collagen type XVIII alpha 1 chain): ExTRI2; PMID 16229994
- NDUFS8: ExTRI2, HTRI, NTNU Curated (2 up, 0 down); PMID 11955626
- PDK1: ExTRI2; PMID 33040228
- LINC00205: ExTRI2; PMID 34730201
- GRSF1: ExTRI2; PMID 34998399
- PSMA3: ExTRI2 (2 up, 0 down); PMID 34720049
- BCL3 (BCL3 transcription coactivator): ExTRI2; PMID 33544468
- RAD51: ExTRI2 (2 up, 0 down); PMID 32334006
- CACNA1C: ExTRI2, GOA (2 up, 0 down); PMID 30241939
- HDAC2: TRRUST, GEREDB; PMID 11532945, 19139378
- TNK2: ExTRI2 (3 up, 0 down); PMID 33164271
- CALR: ExTRI2, TFactS (2 up, 0 down); PMID 19659458
- MCM3AP-AS1: ExTRI2 (3 up, 0 down); PMID 31693222
- TP73: ExTRI2, TRRUST, TFactS, NTNU Curated, DoRothEA_A (14 up, 0 down); PMID 17980704, 18029729, 34115613
- ABCA1: ExTRI2; PMID 37400530
- DDX11: ExTRI2 (2 up, 0 down); PMID 31298324
- NTRK1: ExTRI2 (2 up, 0 down); PMID 33456567
- MIR320A (microRNA 320a): ExTRI2; PMID 30066913
- CYBB: ExTRI2 (2 up, 0 down); PMID 10514482
- PCIF1: ExTRI2; PMID 32169278
- AMELY (amelogenin Y-linked): Pavlidis2021; PMID 16674681
- NKX2-5: ExTRI2, Pavlidis2021 (4 up, 0 down); PMID 23307821
- EI24: ExTRI2; PMID 30784913
- SNHG1: ExTRI2; PMID 35275048
- PEG3: ExTRI2, TRRUST, GEREDB, NTNU Curated (5 up, 1 down); PMID 18458536, 19068137, 18068135, 12554678, 25774914, 17067777, 19628663, 28743993 and 4 more
- RHOU: ExTRI2; PMID 33504766
- HIF1A: ExTRI2, TRRUST (2 up, 0 down); PMID 20660740, 33722608, 35163649, 23328582
- CPOX: Pavlidis2021; PMID 9038208
- ERCC5: ExTRI2, TRRUST, NTNU Curated (2 up, 0 down); PMID 17893230, 20233728
- CDC6: ExTRI2, TFactS, NTNU Curated (5 up, 0 down); PMID 12411495, 35409160, 37240065
- SOD1: NTNU Curated; PMID 10191264
- ARAP1: ExTRI2 (2 up, 0 down); PMID 36874012
- HSF1: ExTRI2, DoRothEA_A (8 up, 0 down); PMID 22951020, 36775422, 35477975, 32396525, 30887707
- CDK2: ExTRI2; PMID 23042366
- ZNF609: ExTRI2; PMID 34898474
- METRN: ExTRI2; PMID 36130501
- KIF3B: ExTRI2; PMID 38065955
- SLC22A5: ExTRI2 (2 up, 0 down); PMID 37315888, 26965072
- PTX3: ExTRI2; PMID 36647288
- GMFG (glia maturation factor gamma): ExTRI2 (3 up, 0 down); PMID 35103856
- IL6: ExTRI2, CytReg (13 up, 2 down); PMID 26618242, 29803672, 27829535, 37094986, 36641979, 27900357, 31084931, 30229869 and 1 more
- FOXP4 (forkhead box P4): ExTRI2 (3 up, 0 down); PMID 32159250
- GC: ExTRI2; PMID 38164156
- REST: ExTRI2, NTNU Curated, Pavlidis2021 (2 up, 0 down); PMID 18092359
- CAMKMT: ExTRI2; PMID 19575798
- QKI: ExTRI2 (3 up, 0 down); PMID 30760518
- SHH: ExTRI2; PMID 26329601
- CPSF2: DoRothEA_A; PMID 22951020
- MIR1260B: ExTRI2 (3 up, 0 down); PMID 30737371, 32317628
- BACE1: ExTRI2, NTNU Curated (2 up, 0 down); PMID 16539685, 17168646
- PCK1: ExTRI2; PMID 34556771
- BCL2L15: ExTRI2 (2 up, 0 down); PMID 34445183
- GJB1: TFactS; PMID 12850269
- TOP3A: ExTRI2, TRRUST, TFactS, NTNU Curated, DoRothEA_A (5 up, 0 down); PMID 9748294, 11327713
- TFAP2A: ExTRI2, TRRUST (3 up, 0 down); PMID 18218085, 15870067
- G6PD: ExTRI2 (3 up, 0 down); PMID 29921695, 37879213
- LINC01608 (long independently transcribed non-coding RNA 1608): ExTRI2 (2 up, 0 down); PMID 36385489
- BCCIP: ExTRI2 (2 up, 0 down); PMID 27535137, 29932276
- MRPL42: ExTRI2 (3 up, 0 down); PMID 33758616
- VIM: NTNU Curated (3 up, 0 down); PMID 22005459
- PLIN2: ExTRI2; PMID 35658060
- PTK2B: ExTRI2; PMID 29970878
- HACD2: DoRothEA_A; PMID 22951020
- LAMA1: ExTRI2, TFactS (2 up, 0 down); PMID 12519763, 15220343
- PFKP: ExTRI2; PMID 33849067
- SLC2A3: ExTRI2; PMID 29869834
- MMP2: ExTRI2 (3 up, 1 down); PMID 27071480, 28750739, 31404611, 36195720
- ACTA2: ExTRI2, NTNU Curated (8 up, 0 down); PMID 21169469, 23705901, 25775215, 31028762, 10654256
- CXCL8 (C-X-C motif chemokine ligand 8): ExTRI2, CytReg (8 up, 0 down); PMID 26618242, 37392558, 30229869
- MIR135B: ExTRI2; PMID 29396463
- CDK5RAP2 (CDK5 regulatory subunit associated protein 2): DoRothEA_A; PMID 22951020
- VWF: ExTRI2, TRRUST, NTNU Curated (8 up, 0 down); PMID 11522021, 23580145, 30665023, 36202224, 18048367
- WNT1: ExTRI2, NTNU Curated (2 up, 2 down); PMID 22046489, 32703236
- YAP1: ExTRI2; PMID 35864972
- CCL13: ExTRI2, TRRUST, CytReg, NTNU Curated (3 up, 0 down); PMID 12805085
- RBM14: ExTRI2 (2 up, 0 down); PMID 37060064
- HOXA4: ExTRI2; PMID 24705708
- COQ5: DoRothEA_A; PMID 22951020
- VEGFA: ExTRI2, GEREDB, NTNU Curated (14 up, 4 down); PMID 20660740, 34267179, 31799179, 35096629, 27913726, 25644713, 30910975, 33318617 and 2 more
- METTL8: ExTRI2; PMID 34063990
- SNHG17: ExTRI2 (2 up, 0 down); PMID 32009853
- SCGB1A1: ExTRI2, NTNU Curated (2 up, 0 down); PMID 8887668
- TBK1: ExTRI2; PMID 29161701
- CDKN2D: ExTRI2 (2 up, 0 down); PMID 12134028
- KCNQ1OT1: ExTRI2 (2 up, 0 down); PMID 33323961
- HDAC8: ExTRI2 (2 up, 0 down); PMID 35754736, 35330681
- UBIAD1: ExTRI2, Pavlidis2021 (7 up, 0 down); PMID 25772619
- LAG3: ExTRI2; PMID 30428369
- CRHR1: ExTRI2; PMID 24518397
- MLH3: ExTRI2; PMID 34157484
- DICER1: ExTRI2; PMID 35183226
- GDF5 (growth differentiation factor 5): ExTRI2, NTNU Curated (2 up, 0 down); PMID 22929025
- SPAG5: ExTRI2; PMID 31957155
- SYPL1: ExTRI2; PMID 35778739
- PCNA (proliferating cell nuclear antigen): ExTRI2, TRRUST, NTNU Curated (10 up, 3 down); PMID 16099430, 7479004, 17556661, 31629712, 32416101
- FGF2: ExTRI2 (3 up, 0 down); PMID 37085894
- GBP2: ExTRI2; PMID 26848767
- MX2: ExTRI2; PMID 32483191
- VEGFB: TRRUST; PMID 20660740
- MSX2: ExTRI2, TFactS, NTNU Curated, Pavlidis2021 (8 up, 0 down); PMID 11861914
- SOD2: ExTRI2; PMID 28394354
- MIR34A: ExTRI2; PMID 24481728
- BCL2L1: ExTRI2 (3 up, 1 down); PMID 22267549, 22292011, 23676502, 23246440, 37686541
- PTGDR: ExTRI2; PMID 34720049
- SNHG8: ExTRI2 (3 up, 0 down); PMID 35156513
- TSIX (TSIX transcript, XIST antisense RNA): ExTRI2, TRRUST; PMID 18458536, 17218270, 16760423
- PCSK9: ExTRI2 (2 up, 0 down); PMID 36330745
- MARK4: ExTRI2; PMID 31623640
- MMP14: ExTRI2 (4 up, 0 down); PMID 28827574
- MRPS24: DoRothEA_A; PMID 22951020
- CTNNB1 (catenin beta 1): ExTRI2 (3 up, 0 down); PMID 32681092, 37211173
- ATP2C1: ExTRI2, TRRUST, SIGNOR, NTNU Curated (9 up, 0 down); PMID 15955096
- SPTA1: ExTRI2, NTNU Curated; PMID 12759432, 17287852
- ZNF615: DoRothEA_A; PMID 22951020
- IL17A: ExTRI2 (2 up, 0 down); PMID 29545108
- NRP2: ExTRI2; PMID 37928273
- NOTCH1: ExTRI2; PMID 33766932
- LILRB1: ExTRI2; PMID 32321755
- MSH6: ExTRI2; PMID 34157484
- TMEM97 (transmembrane protein 97): ExTRI2 (3 up, 0 down); PMID 35907137
- IL1B: ExTRI2, TRRUST, CytReg, NTNU Curated (5 up, 0 down); PMID 22467534, 29545108
- PTPA: ExTRI2, TFactS, GEREDB, DoRothEA_A (4 up, 2 down); PMID 10585862, 1078742, 10787423, 29970878
- ELFN1: ExTRI2; PMID 36786074
- HCG11: ExTRI2; PMID 34518440
- MAMDC2: ExTRI2; PMID 32226304
- ZFPM2: ExTRI2 (2 up, 0 down); PMID 32280300
- HAVCR2: ExTRI2; PMID 30428369
- FUT1 (fucosyltransferase 1 (H blood group)): ExTRI2; PMID 35402663
- LINC01224: ExTRI2 (2 up, 0 down); PMID 34535152
- EGR2: ExTRI2 (2 up, 0 down); PMID 21057508, 28834756
- KLK3: ExTRI2, NTNU Curated (5 up, 0 down); PMID 19668226
- AMTN: ExTRI2 (4 up, 0 down); PMID 30761253, 30158339, 29282478, 29928577
- WDR82: DoRothEA_A; PMID 22951020
- SNHG5: ExTRI2 (9 up, 0 down); PMID 31657621, 35346361, 33318617, 36775498
- ZNF322: ExTRI2 (2 up, 0 down); PMID 32929330
- NANOG: ExTRI2; PMID 24970812
- ATP6V1A: ExTRI2, SIGNOR (3 up, 0 down); PMID 28592880
- RNF40: DoRothEA_A; PMID 22951020
- IBSP: ExTRI2; PMID 9069166
- OTX2: ExTRI2, TFactS (2 up, 0 down); PMID 17332747
- MESP1: ExTRI2 (6 up, 0 down); PMID 26384464
- ALG12: ExTRI2, NTNU Curated (3 up, 0 down); PMID 23818223
- KIR2DL5B: ExTRI2; PMID 16818466
- UBE2D2: ExTRI2; PMID 26912277
- DSCR8: ExTRI2 (4 up, 0 down); PMID 32563147, 34389209
- COL1A1: ExTRI2, TFactS, NTNU Curated, Pavlidis2021 (6 up, 0 down); PMID 11514536, 31084931
- ODAM: ExTRI2 (2 up, 0 down); PMID 34787682, 35179670
- HMOX1: ExTRI2, NTNU Curated (7 up, 0 down); PMID 23919806, 36963264, 29322514
- FASN: ExTRI2; PMID 32777136
- PDHB: ExTRI2; PMID 36484005
- LINC00466: ExTRI2; PMID 33037684
- CETP: ExTRI2, HTRI, TRRUST, TFactS, NTNU Curated, DoRothEA_A (2 up, 0 down); PMID 10393213, 9712863
- PAK2: ExTRI2; PMID 33504766
- ESR1 (estrogen receptor 1): ExTRI2; PMID 36413144, 30038216
- HSPA5: ExTRI2, HTRI, TRRUST, TFactS, SIGNOR, NTNU Curated, DoRothEA_A (23 up, 0 down); PMID 15760841, 15899857, 16452489, 8972185, 8972186, 37582914
- CBS: ExTRI2; PMID 34657441
- CS (citrate synthase): ExTRI2; PMID 25843656
- ACTA1: ExTRI2, NTNU Curated (2 up, 0 down); PMID 8423791, 25775215, 23705901, 31084931
- SAPCD2: ExTRI2; PMID 33683171
- APH1A (aph-1A gamma-secretase subunit): ExTRI2, TRRUST, TFactS, NTNU Curated, DoRothEA_A (7 up, 1 down); PMID 21443683
- SURF1: ExTRI2, TRRUST, SIGNOR, GEREDB, NTNU Curated (14 up, 0 down); PMID 10858544, 7607503, 9278494, 8034020, 7731802
- TRAF4: ExTRI2; PMID 32280300
- CCN2: ExTRI2 (2 up, 1 down); PMID 31495264, 36775498, 33318617
- RBM15B: ExTRI2; PMID 35494016
- HOXA5: ExTRI2 (4 up, 0 down); PMID 24705708, 17107999, 34098726
- ROBO1 (roundabout guidance receptor 1): ExTRI2; PMID 33714986
- PREPL: ExTRI2; PMID 19575798
- PHGDH: ExTRI2; PMID 37326803
- USP29: ExTRI2; PMID 19068137
- ZFP42: TFactS, GEREDB, NTNU Curated (2 up, 0 down); PMID 20232320
- PAK4: DoRothEA_A; PMID 22951020
- NOXO1: ExTRI2; PMID 18929641
- AR: ExTRI2, GEREDB; PMID 19668226
- POU5F1 (POU class 5 homeobox 1): ExTRI2; PMID 24970812, 21123818
- EEF2K: ExTRI2; PMID 32169859
- LINC01133: ExTRI2 (2 up, 0 down); PMID 35659199
- TTN-AS1: ExTRI2; PMID 35229031
- FAM111B (FAM111 trypsin like peptidase B): ExTRI2 (3 up, 0 down); PMID 34802969
- STAT3 (signal transducer and activator of transcription 3): ExTRI2; PMID 29545108
- MANF: DoRothEA_A; PMID 22951020
- DLAT: ExTRI2; PMID 36484005
- CD274: ExTRI2 (3 up, 0 down); PMID 31005030, 31533363, 34720049
- FOXE1: ExTRI2 (3 up, 0 down); PMID 33798911
- OIP5: ExTRI2; PMID 32943988
- SLC26A3: ExTRI2, TRRUST, NTNU Curated (2 up, 0 down); PMID 17761837, 7730624
- FGF4: ExTRI2; PMID 23208495
- SVEP1: ExTRI2; PMID 36939397
- NCOA4: ExTRI2; PMID 36610517
- INS: ExTRI2 (4 up, 0 down); PMID 35113157
- PCAT1: ExTRI2; PMID 33544468
- RGS22: ExTRI2 (2 up, 0 down); PMID 36380881
- TREM2: ExTRI2 (3 up, 0 down); PMID 37044212, 35234205
- MIR508: ExTRI2; PMID 33037684
- DUXAP9: ExTRI2 (3 up, 0 down); PMID 37401236, 10477866
- LINC00667: ExTRI2 (4 up, 0 down); PMID 33040228, 32694944
- PAX2: ExTRI2, GEREDB, NTNU Curated, Pavlidis2021 (3 up, 0 down); PMID 15013809
- TCF7L2 (transcription factor 7 like 2): ExTRI2; PMID 37879498
- FBXO43: ExTRI2 (2 up, 0 down); PMID 34933678
- ARSA: ExTRI2 (2 up, 0 down); PMID 36874012
- TRAM2: ExTRI2; PMID 35494016
- SNAI1: ExTRI2, Pavlidis2021 (4 up, 1 down); PMID 19208738, 31031861, 34267179
- G6PC1: ExTRI2; PMID 34556771
- ZBTB16: ExTRI2; PMID 29500401, 31227579
- PCAT19: ExTRI2; PMID 30033362
- PCAT6: ExTRI2; PMID 32990800
- LMAN1: ExTRI2; PMID 17535801

Repressed targets (252):
- ABCC2: ExTRI2 (1 up, 2 down); PMID 26292095
- ACKR3: ExTRI2; PMID 20068066
- ACTC1: TRRUST, SIGNOR (0 up, 4 down); PMID 9171244
- ADORA2A: ExTRI2, TRRUST, NTNU Curated; PMID 20666933
- AMELX: TFactS, NTNU Curated (0 up, 2 down); PMID 16674681
- ANGPTL6: ExTRI2; PMID 26503783
- ANXA6: ExTRI2; PMID 23977414
- APC: ExTRI2, TRRUST (0 up, 3 down); PMID 22907428
- ARL6IP5: ExTRI2; PMID 35383155
- ARNT: ExTRI2 (0 up, 2 down); PMID 29664738
- ATP13A1: DoRothEA_A
- BCL2L11: ExTRI2, NTNU Curated (0 up, 5 down); PMID 23874387
- BGLAP: ExTRI2, GEREDB, NTNU Curated (0 up, 5 down); PMID 8990171, 10804019, 24325869
- BIRC5: NTNU Curated (0 up, 2 down); PMID 24508259
- BMPR1A: ExTRI2; PMID 29664738
- CAT: ExTRI2; PMID 8137827
- CBX5: ExTRI2, TRRUST, GEREDB, NTNU Curated (4 up, 2 down); PMID 19566924
- CCL4: ExTRI2, CytReg, Pavlidis2021 (2 up, 1 down); PMID 26786659
- CCL8: CytReg; PMID 19801677
- CCR5: ExTRI2, TRRUST, GEREDB, NTNU Curated (1 up, 6 down); PMID 12571248, 15737629
- CD2AP (CD2 associated protein): ExTRI2; PMID 32316697
- CD3D: TFactS; PMID 12324448
- CD4: GEREDB; PMID 18054450
- CDH1: ExTRI2, Pavlidis2021 (1 up, 2 down); PMID 21685935, 37495623, 28188177, 29470526
- CDKN2A: ExTRI2, GEREDB, NTNU Curated (0 up, 11 down); PMID 18558095, 22025288, 37969391, 37292862, 37345431
- CDKN3: ExTRI2; PMID 29168185
- CEBPA: ExTRI2 (0 up, 4 down); PMID 22391813, 24481728
- CEBPB: ExTRI2; PMID 23560079
- CEBPD: ExTRI2, GEREDB (0 up, 5 down); PMID 18753137, 29120412
- CFTR: ExTRI2, TRRUST, NTNU Curated, Pavlidis2021 (2 up, 3 down); PMID 10652351, 20309604, 16170155, 23560079
- CLC: ExTRI2, NTNU Curated (0 up, 2 down); PMID 11441910
- CNMD: NTNU Curated; PMID 20663886
- CP: ExTRI2; PMID 15720400
- CREB1: GEREDB; PMID 7494244, 9199306, 12296377
- CREBBP: TRRUST, DoRothEA_A (0 up, 2 down); PMID 21852380, 9238849
- CSF2: ExTRI2, CytReg, NTNU Curated (2 up, 4 down); PMID 7838721, 8524292
- CSN2 (casein beta): ExTRI2, NTNU Curated (0 up, 6 down); PMID 8114709, 8264581
- CTSE: TFactS; PMID 11322887
- CX3CR1: ExTRI2 (0 up, 5 down); PMID 24862326, 27084772
- CXCR4: ExTRI2, TRRUST, TFactS, NTNU Curated, DoRothEA_A (2 up, 21 down); PMID 10229837, 11145693, 12571248, 15737629, 15805285, 20068066, 14563373, 18339860
- CYP2C9: ExTRI2; PMID 19855097
- CYP7A1: ExTRI2 (0 up, 2 down); PMID 36889164, 28095641
- DCBLD1: ExTRI2 (2 up, 1 down); PMID 32231272
- DCTN6: ExTRI2 (0 up, 2 down); PMID 22440256, 32409309
- DDIT3: ExTRI2, NTNU Curated (0 up, 5 down); PMID 18694725
- DGCR8: ExTRI2 (0 up, 2 down); PMID 25427980
- DMD: ExTRI2, NTNU Curated, Pavlidis2021 (2 up, 6 down); PMID 9837957, 27143785, 35024765
- DNAJA3: DoRothEA_A
- DNMT3A: ExTRI2; PMID 28393842
